CRMP1 (collapsin response mediator protein 1)
Signalling relations curated in SPIKE. Organism: Homo sapiens.

Upstream: CAMKK1 activates (+) CRMP1 by phosphorylation [Han 2008, PMID 18695047]
Upstream: PINK1 inhibits (-) CRMP1 by phosphorylation [Sandebring 2009, PMID 19492085]
Interacts with: TRIP13 (IP) [PMID 16169070]; CCL18 (IP) [PMID 16169070]; FUBP1 (IP) [PMID 16169070]; MCM3AP (IP) [PMID 16169070]; DDX18 (IP) [PMID 16169070]; EIF2S2 (IP) [PMID 16169070]; ALDH2 (IP) [PMID 16169070]; SAT1 (IP) [PMID 16169070]; HNRNPH3 (IP) [PMID 16169070]; HNRNPH1 (IP) [PMID 16169070]; PPP1R8 (IP) [PMID 16169070]; PLA2G2A (IP) [PMID 16169070]; SERPINB9 (IP) [PMID 16169070]; RGL2 (IP) [PMID 16169070]; CDK5RAP2 (IP) [PMID 16169070]; NAT9 (IP) [PMID 16169070]; PSMD11 (IP) [PMID 16169070]; KLHL20 (IP) [PMID 16169070]; HNRNPUL1 (IP) [PMID 16169070]; CCT7 (IP) [PMID 16169070]; SLC35G3 (Y2H) [PMID 16169070]; RPA2 (IP) [PMID 16169070]; MRPS12 (IP) [PMID 16169070]; EEF1D (IP) [PMID 16169070]; NAA10 (Y2H) [PMID 16169070]
Interacts with: HSPE1 (IP) [PMID 16169070]; FXR1 (IP) [PMID 16169070]; FTH1 (IP) [PMID 16169070]; LRRC1 (IP) [PMID 16169070]; SEPHS1 (IP) [PMID 16169070]; PMF1 (IP) [PMID 16169070]; ARL15 (IP) [PMID 16169070]; TFG (IP) [PMID 16169070]; AXIN1 (IP) [PMID 16169070]; IL33 (IP) [PMID 16169070]; UBE2B (IP) [PMID 16169070]; EPN1 (IP) [PMID 16169070]; ZNF24 (IP) [PMID 16169070]; VIM (IP) [PMID 15383276, 16713569]; BTBD2 (IP) [PMID 16169070]; SNRPG (IP) [PMID 16169070]; AGR2 (IP) [PMID 16169070, 16713569]; MRPS34 (Y2H) [PMID 16169070]; TAP1 (Y2H) [PMID 16169070]; TK1 (IP) [PMID 16169070]; HMGB1 (IP) [PMID 16169070]; PFN1 (IP) [PMID 16169070]; RTN4 (IP) [PMID 16169070]; HTT (IP) [PMID 15383276, 16713569]; CDK5RAP3 (IP) [PMID 16169070]
Interacts with: MOB4 (IP) [PMID 16169070]; SMPD3 (Y2H) [PMID 17145710]; NDUFV2 (IP) [PMID 16169070]; FAS (IP) [PMID 16169070]; NVL (IP) [PMID 16169070]; PAFAH1B3 (IP) [PMID 16169070]; LSM2 (IP) [PMID 16169070]